Pathway figure: Mitochondrial protein quality control
Paper: The crosstalk between mitochondrial quality control and metal-dependent cell death. Qi-yuan Zhou, et al. Cell Death Dis. 2024 Apr;15(4). PMC11055915, F2

Caption: A The HSP family assists the amino acid chain to fold into the correct three-dimensional structure. B The core protein Cdc48 of MitoTAD and its adapter Ubx2 continuously monitor the TOM channel and remove the precursor proteins that block the channel. C In the MAD signaling pathway, the Doa1-Cdc48-Ufd1-Npl4 complex and Ubx2 recognize and remove ubiquitinated proteins on the mitochondrial surface. D Pdr3 mediates mitoCPR, and recognizes and transfers mitochondrial protein precursors on the mitochondrial surface to proteasome degradation. E UPRmt maintains protein homeostasis in the mitochondrial matrix. F Matrix protease ClpP degrades redundant misfolded proteins, and the product is transported into the nucleus to stimulate the transcription of the chaperone gene again. G Mitochondrial membranes encapsulate some proteins to form MDVs, which are transported to peroxisomes or lysosomes for degradation. The graph was created with BioRender.com. ATFS-1 activating transcription factor-1, Cdc48 cell division control protein 48, ClpP ATP-dependent Clp protease proteolytic subunit, HSF-1 heat shock factor 1, HSPs heat shock proteins, MDV mitochondrial-derived vesicle, MFF mitochondrial fission factors, MID49/51 mitochondrial dynamic protein 49/51, MIRO1/2 microtubule-associated motor protein 1/2, Npl4 nuclear protein localization protein 4, TIM23 mitochondrial import inner membrane translocase subunit, TOM outer membrane transporter, Ubx2 ubiquitin regulatory X domain-containing 2, Ufd1 ubiquitin-fusion degradation protein 1
